Organism: Homo sapiens
Source: DisGeNet, disease

Members (5):
- CDKN1A, CDKN1B, CDKN2B, CDKN2C, MEN1

Category: Multiple Endocrine Neoplasia Type 1